Type: peptide

Targets:
SST2 receptor [SSTR2] (agonist, full agonist; pIC50 9.1; human; PMID 15709181)
SST3 receptor [SSTR3] (agonist, full agonist; pIC50 7.5; human; PMID 15709181)
SST5 receptor [SSTR5] (agonist, full agonist; pIC50 8.4; human; PMID 15709181)

Ligand: BOC-ATE